Text mining of the figure suggests these Homo sapiens genes: KEAP1, CUL3, RBX1, MAF

Caption: Schematic overview of the Nrf2 pathway. In homeostatic conditions, transcription factor Nrf2 is bound to its repressor Keap1 and thus subjected to ubiquitin-dependent degradation in proteasomes. On the other hand, in stress conditions, Nrf2 released from Keap1 is translocated into nucleus where it forms heterodimers with small Maf proteins and activates cytoprotective genes through antioxidant response element (ARE).
Paper: Controversy about pharmacological modulation of Nrf2 for cancer therapy. Lidija Milkovic, et al. Redox Biol. 2017 Aug;12:727-732. PMC5393166, F1
Pathway figure: Schematic overview of the Nrf2 pathway
